MNXR172056: medium-chain acyl-CoA ligase

Reaction: diphosphate + Salicyl-CoA + AMP = ATP + CoA + salicylate
Not balanced or not checked.
EC numbers: 6.2.1.2 (medium-chain acyl-CoA ligase)

The same reaction in each source database:
- SABIO-RK 14154: ATP + Coenzyme A + Salicylate = Diphosphate + AMP + Salicyl-CoA
